Pathway: enterobactin biosynthesis
Organism: Escherichia coli O6:H1 (strain CFT073 / ATCC 700928 / UPEC)

Class: Siderophore biosynthesis

Member: Proofreading thioesterase EntH, gene entH (c0684), UniProt P0A8Y9, EC 3.1.2.-
  Location: Cytoplasm
  Function: Required for optimal enterobactin synthesis. Acts as a proofreading enzyme that prevents EntB misacylation by hydrolyzing the thioester bound existing between EntB and wrongly charged molecules.
  Evidence for the pathway: by sequence model
Member: Enterobactin C-glucosyltransferase, gene iroB (c1254), UniProt A0A0H2V630, EC 2.4.1.369
  enterobactin + UDP-alpha-D-glucose => monoglucosyl-enterobactin + UDP [RHEA:24448] PMID:15598734, PMID:24960592
  monoglucosyl-enterobactin + UDP-alpha-D-glucose => diglucosyl-enterobactin + UDP + H(+) [RHEA:59096] PMID:15598734, PMID:24960592
  diglucosyl-enterobactin + UDP-alpha-D-glucose => triglucosyl-enterobactin + UDP + H(+) [RHEA:59100] PMID:15598734, PMID:24960592
  Location: Cytoplasm
  Function: Catalyzes the successive monoglucosylation, diglucosylation and triglucosylation of enterobactin (Ent) (PubMed:15598734, PubMed:24960592). Transfers glucosyl groups from uridine-5'-diphosphoglucose (UDP-Glc) to C5 of one, two or three of the 2,3-dihydroxybenzoyl (DHB) units of Ent to yield monoglucosyl-C-Ent (MGE), diglucosyl-C-Ent (DGE) and triglucosyl-C-Ent (TGE) (PubMed:15598734, PubMed:24960592). Glucosylation decreases the membrane affinity of Ent and increases the iron acquisition rate (PubMed:17163637).
  Evidence for the pathway: experimental (PMID:15598734)
